Progesterone
Pan troglodytes, Comparative Toxicogenomics Database, MeSH D011374

Interactions in context:
- Progesterone promotes the reaction [CYP3A4 protein results in increased oxidation of 7-benzyloxy-4-trifluoromethylcoumarin] (PMID 19299527)
